MIBiG BGC0000400: Paenibacterin, Paenibacterin P-A1 , P-A2 (anteiso lipid)

Organism: Paenibacillus sp. OSY-SE (NCBI taxon 1196323)
Biosynthetic class: NRPS, Type I
Locus: JX899679.1
Annotation: completeness unknown, quality questionable.

Compounds
- Paenibacterin: C79H145N17O17, 1604.1004 Da; SMILES CCCCCCCCCCCCCCC(=O)N[C@@H](CCCN)C(=O)N[C@@H](C(C)C)C(=O)N[C@H]1[C@H](OC(=O)[C@@H](NC(=O)[C@@H](NC(=O)[C@@H](NC(=O)[C@@H]2CCCN2C(=O)[C@@H](NC(=O)[C@@H](NC(=O)[C@@H](NC(=O)[C@@H](NC(=O)[C@@H](NC(=O)[C@@H](NC1=O)CCCN)CO)C(C)C)CCCCN)CO)[C@@H](C)CC)C(C)C)CCCCN)[C@@H](C)CC)C; bioactivity: Antibiotic (antibacterial), Cytotoxicity (tested, not observed); structure evidence: Total synthesis [doi:10.1021/acs.joc.9b00364]; database ids pubchem:78319277, npatlas:NPA020380
- Paenibacterin P-A1 : C79H145N17O17, 1604.1004 Da; SMILES CCCCCCCCCCCCCCC(=O)N[C@H](CCCN)C(=O)N[C@@H](C(C)C)C(=O)N[C@H]1[C@H](OC(=O)[C@@H](NC(=O)[C@@H](NC(=O)[C@@H](NC(=O)[C@@H]2CCCN2C(=O)[C@@H](NC(=O)[C@H](NC(=O)[C@H](NC(=O)[C@@H](NC(=O)[C@@H](NC(=O)[C@H](NC1=O)CCCN)CO)C(C)C)CCCCN)CO)[C@@H](C)CC)C(C)C)CCCCN)[C@@H](C)CC)C; bioactivity: Antibiotic (antibacterial); structure evidence: Total synthesis [doi:10.1021/acs.joc.9b00364]; database ids pubchem:167312409
- P-A2 (anteiso lipid): C79H145N17O17, 1604.1004 Da; SMILES CCC(C)CCCCCCCCCCC(N[C@@H](C(N[C@H](C(N[C@H]1[C@@H](C)OC([C@H]([C@H](CC)C)NC([C@H](CCCCN)NC([C@H](C(C)C)NC([C@@H]2CCCN2C([C@H]([C@H](CC)C)NC([C@@H](CO)NC([C@@H](CCCCN)NC([C@H](C(C)C)NC([C@H](CO)NC([C@@H](CCCN)NC1=O)=O)=O)=O)=O)=O)=O)=O)=O)=O)=O)=O)C(C)C)=O)CCCN)=O; bioactivity: Antibiotic (antibacterial); structure evidence: Total synthesis [doi:10.1021/acs.joc.9b00364]

Genes, in cluster order
- pbtA (AGM16412.1; 6605 aa, + strand): paenibacterin synthetase A. predicted role: biosynthetic; domain order Condensation_Starter - AMP-binding - PCP - Epimerization - TIGR01720 - Condensation_DCL - AMP-binding - PCP - Condensation_LCL - AMP-binding - PCP - Condensation_LCL - AMP-binding - PCP - Epimerization - TIGR01720 - Condensation_DCL - AMP-binding - PCP - Condensation_LCL
- pbtB (AGM16413.1; 6416 aa, + strand): paenibacterin synthetase B. predicted role: biosynthetic; domain order AMP-binding - PCP - Condensation_LCL - AMP-binding - PCP - Epimerization - TIGR01720 - Condensation_DCL - AMP-binding - PCP - Epimerization - TIGR01720 - Condensation_DCL - AMP-binding - PCP - Condensation_LCL - AMP-binding - PCP - Condensation_LCL
- pbtC (AGM16414.1; 3170 aa, + strand): paenibacterin synthetase C. predicted role: biosynthetic; domain order AMP-binding - PCP - Condensation_LCL - AMP-binding - PCP - Condensation_LCL - AMP-binding - PCP - Thioesterase
- pbtD (AGM16415.1; 570 aa, + strand): paenibacterin ABC-transporter D. predicted role: transport
- pbtE (AGM16416.1; 582 aa, + strand): paenibacterin ABC-transporter E. predicted role: transport

Assembly line
Modules named Unk have no recorded position, so they may be out of order or listed twice.
Module Unk01 on pbtA (NRPS type1): adenylation selecting ornithine. inactive
Module Unk02 on pbtA (NRPS type1): adenylation selecting valine. inactive
Module Unk03 on pbtA (NRPS type1): adenylation selecting threonine. inactive
Module Unk04 on pbtA (NRPS type1): adenylation selecting ornithine. inactive
Module Unk05 on pbtA (NRPS type1): adenylation selecting serine. inactive
Module Unk06 on pbtB (NRPS type1): adenylation selecting valine. inactive
Module Unk07 on pbtB (NRPS type1): adenylation selecting lysine. inactive
Module Unk08 on pbtB (NRPS type1): adenylation selecting serine. inactive
Module Unk09 on pbtB (NRPS type1): adenylation selecting isoleucine. inactive
Module Unk10 on pbtB (NRPS type1): adenylation selecting proline. inactive
Module Unk11 on pbtC (NRPS type1): adenylation selecting valine. inactive
Module Unk12 on pbtC (NRPS type1): adenylation selecting lysine. inactive
Module Unk13 on pbtC (NRPS type1): adenylation selecting isoleucine. inactive

References: doi:10.1021/acs.joc.9b00364, doi:10.1016/j.ijantimicag.2014.02.018